Organism: Homo sapiens
Source: CancerGeneCensus, cancer syndrome

Members (2):
- CDK4, CDKN2A

Category: familial malignant melanoma